Transcription factor: POU2F3 (POU class 2 homeobox 3)
Species: Homo sapiens
Database: TRRUST v2
Content: regulatory links found by sentence-based text mining and checked by hand

Targets, direction not stated (1):
- SPRR2A (small proline rich protein 2A): PMID 8816448
